# Prostaglandin E3
KEGG compound C06439

Properties:
  Formula: C20H30O5
  Exact mass: 350.2093
  Mol weight: 350.45

Classification:
  Compounds with biological roles > Lipids > Eicosanoids > Prostaglandins
  Lipids > FA  Fatty acyls > FA03 Eicosanoids > FA0301 Prostaglandins

Cross-references:
  CAS: 802-31-3
  PubChem: 8673
  LIPIDMAPS: LMFA03010135
  NIKKAJI: J14.036H
